Regulon: CosR regulon
Species: Campylobacter jejuni subsp. jejuni NCTC 11168 = ATCC 700819
Database: CollecTF
Regulator gene: Q0PBF4, two-component regulator

Activated targets (1):
- katA (Cj1385), catalase: site ATTCAGTTAATTTTAATTTTT at NC_002163.1:1322456-1322476, DNA-array expression analysis, DNAse footprinting, EMSA, qRT-PCR [RNA], PMID 23065977

Repressed targets (3):
Operon Cj0367c to Cj0365c
  - cmeA (Cj0367c), multidrug efflux pump protein CmeA: site TATTAACCAAAATTAAGATAT at NC_002163.1:336885-336905, Beta-gal reporter assay, DNA-array expression analysis, DNAse footprinting, EMSA, qRT-PCR [RNA], PMID 23065977
  - cmeB (Cj0366c), multidrug efflux pump protein CmeB
  - cmeC (Cj0365c), multidrug efflux pump protein CmeC
